Left side:
- an N-acyl-beta-D-glucosyl-(1<->1')-sphinganine [β-D-glucosyl-(1↔1')-N-acylsphinganine] (inside): CHEBI:82919; formula C25H48NO8R, charge 0; SMILES *C(=O)N[C@@H](CO[C@@H]1O[C@H](CO)[C@@H](O)[C@H](O)[C@H]1O)[C@H](O)CCCCCCCCCCCCCCC
- ATP [ATP(4−)]: CHEBI:30616; formula C10H12N5O13P3, charge -4; SMILES Nc1ncnc2c1ncn2[C@@H]1O[C@H](COP(=O)([O-])OP(=O)([O-])OP(=O)([O-])[O-])[C@@H](O)[C@H]1O
- H2O [water]: CHEBI:15377; formula H2O, charge 0; SMILES O
Right side:
- an N-acyl-beta-D-glucosyl-(1<->1')-sphinganine [β-D-glucosyl-(1↔1')-N-acylsphinganine] (outside): CHEBI:82919; formula C25H48NO8R, charge 0; SMILES *C(=O)N[C@@H](CO[C@@H]1O[C@H](CO)[C@@H](O)[C@H](O)[C@H]1O)[C@H](O)CCCCCCCCCCCCCCC
- ADP [ADP(3−)]: CHEBI:456216; formula C10H12N5O10P2, charge -3; SMILES Nc1ncnc2c1ncn2[C@@H]1O[C@H](COP(=O)([O-])OP(=O)([O-])[O-])[C@@H](O)[C@H]1O
- phosphate [hydrogenphosphate]: CHEBI:43474; formula HO4P, charge -2; SMILES O=P([O-])([O-])O
- H(+) [hydron]: CHEBI:15378; formula H, charge 1; SMILES [H+]
Reaction SMILES (left to right): *C(=O)N[C@@H](CO[C@@H]1O[C@H](CO)[C@@H](O)[C@H](O)[C@H]1O)[C@H](O)CCCCCCCCCCCCCCC.NC1=NC=NC2=C1N=CN2[C@@H]1O[C@H](COP(=O)([O-])OP(=O)([O-])OP(=O)([O-])[O-])[C@@H](O)[C@H]1O.[H]O[H]>>*C(=O)N[C@@H](CO[C@@H]1O[C@H](CO)[C@@H](O)[C@H](O)[C@H]1O)[C@H](O)CCCCCCCCCCCCCCC.NC1=NC=NC2=C1N=CN2[C@@H]1O[C@H](COP(=O)([O-])OP(=O)([O-])[O-])[C@@H](O)[C@H]1O.O=P([O-])([O-])O.[H+]
Status: preliminary, transport across a membrane, chemically balanced.

Literature: PMID:20869849

These participants make up RHEA:85731: an N-acyl-beta-D-glucosyl-(1<->1')-sphinganine(in) + ATP + H2O = an N-acyl-beta-D-glucosyl-(1<->1')-sphinganine(out) + ADP + phosphate + H(+)
Comment: No direct experimental evidence.
Specific form of: a beta-D-glucosylceramide(in) + ATP + H2O = a beta-D-glucosylceramide(out) + ADP + phosphate + H(+) (RHEA:66660)
